Data on one enzyme class from the literature (BRENDA) (part 8 of 11)
Reaction: cellobiose + acceptor = cellobiono-1,5-lactone + reduced acceptor
Natural substrates and products in Trametes versicolor: proposed role of the enzyme in the early events of lignocellulose degradation and wood colonisation [Ludwig 2004]; cellobiose + acceptor -> cellobiono-1,5-lactone + reduced acceptor [Zamocky 2006]
Substrates and products in Trametes versicolor: lactose + 2,6-dichlorophenol indophenol -> 4-O-(beta-D-galactopyranosyl)-D-glucono-1,5-lactone + reduced 2,6-dichlorophenol indophenol [Ludwig 2004]; lactose + cytochrome c -> 4-O-(beta-D-galactopyranosyl)-D-glucono-1,5-lactone + reduced cytochrome c [Ludwig 2004, Stapleton 2004]; cellobiose + 2,6-dichloroindophenol -> cellobiono-1,5-lactone + reduced 2,6-dichloroindophenol [Stapleton 2004]; cellobiose + 3,5-di-tert-butylbenzoquinone -> cellobiono-1,5-lactone + reduced 3,5-di-tert-butylbenzoquinone [Stapleton 2004]; cellobiose + cytochrome c -> cellobiono-1,5-lactone + reduced cytochrome c [Stapleton 2004]; cellobiose + 2,6-dichloroindophenol -> cellobiono-1,5-lactone + reduced 2,6-dichloroindophenol (2,6-dichlorophenol-indolophenol decolouration assay) [Nyanhongo 2007]
Cofactors in Trametes versicolor: flavin (haemoflavoprotein) [Ludwig 2004]; heme (haemoflavoprotein) [Ludwig 2004]; FAD (one dinucleotide per CDH molecule, also 6-hydroxy-FAD) [Zamocky 2006]; heme (protoporphyrin IX, protoheme IX, heme b, one heme per CDH molecule) [Zamocky 2006]; cytochrome b (type heme) [Nyanhongo 2007]; FAD [Nyanhongo 2007]
KM in Trametes versicolor: 0.012 mM for cytochrome c (pH 4.5, 25°C, wild-type enzyme) [Stapleton 2004]; 0.018 mM for cytochrome c (pH 4.5, 25°C, recombinant enzyme) [Stapleton 2004]; 0.108 mM for cellobiose (pH 4.5, 25°C, recombinant enzyme) [Stapleton 2004]; 0.128 mM for cellobiose (pH 4.5, 25°C, wild-type enzyme) [Stapleton 2004]; 0.938 mM for lactose (pH 4.5, 25°C, recombinant enzyme) [Stapleton 2004]; 0.95 mM for lactose (pH 4.5, 25°C, wild-type enzyme) [Stapleton 2004]; 0.12 mM for cellobiose [Zamocky 2006]; 0.12 mM for cellobiose (at pH 4.5) [Nyanhongo 2007]
Post-translational modification in Trametes versicolor: glycoprotein (the wild-type enzyme contains approximately 19% carbohydrate) [Stapleton 2004]; glycoprotein [Zamocky 2006]
Subunits in Trametes versicolor: x * 98000, SDS-PAGE [Stapleton 2004]; monomer [Zamocky 2006, Nyanhongo 2007]
Molecular weight in Trametes versicolor: 98000 Da (x * 98000, SDS-PAGE) [Stapleton 2004]; 97000 Da [Zamocky 2006]; 97000 Da (SDS-PAGE) [Nyanhongo 2007]
pH optimum in Trametes versicolor: 3.5 (two activity peaks, one at pH 3.5 and another at pH 4.5-4.75, the activity at pH 3.5 is 90% of the activity at pH 4.5-7.5, reaction with cellobiose and cytochrome c) [Stapleton 2004]; 4 (two activity peaks, one at pH 4 and another at pH 5, reaction with cellobiose and 3,5-di-tert-butylbenzoquinone) [Stapleton 2004]; 4.5-7.5 (two activity peaks, one at pH 3.5 and another at pH 4.5-4.75, the activity at pH 3.5 is 90% of the activity at pH 4.5-7.5, reaction with cellobiose and cytochrome c) [Stapleton 2004]; 5 (two activity peaks, one at pH 4 and another at pH 5, reaction with cellobiose and 3,5-di-tert-butylbenzoquinone) [Stapleton 2004]; 4.5 [Zamocky 2006]
pH range in Trametes versicolor: 3.2-5.3 (pH 3.2: about 50% of maximal activity, pH 5.3: about 45% of maximal activity, reaction with cellobiose and cytochrome c) [Stapleton 2004]
Temperature optimum in Trametes versicolor: 50 °C (reaction with cellobiose and cytochrome c or 3,5-di-tert-butylbenzoquinone) [Stapleton 2004]; 23 °C [Zamocky 2006]
Temperature range in Trametes versicolor: 30-60 °C (30°C: about 70% of maximal activity, 50°C: about 80% of maximal activity, 60°C: 30% of maximal activity with wild-type enzyme, 25% of maximal activity with recombinant enzyme, reaction with cellobiose and cytochrome c or 3,5-di-tert-butylbenzoquinone) [Stapleton 2004]
pI in Trametes versicolor: 4.2 [Zamocky 2006, Nyanhongo 2007]
Thermal stability in Trametes versicolor: 40 °C (240 min, about 20% loss of activity of wild-type enzyme, about 30% loss of activity of recombinant enzyme) [Stapleton 2004]; 50 °C (60 min, about 55% loss of activity of wild-type enzyme and recombinant enzyme) [Stapleton 2004]; 55 °C (20 min, about 60% loss of activity of wild-type enzyme and recombinant enzyme) [Stapleton 2004]
Cloning in Trametes versicolor: expression in Pichia pastoris under the control of the AOX1 methanol promoter, without affecting its kinetic characteristics [Stapleton 2004]
Application in Trametes versicolor: industry (CDH is involved in the degradation of the two most prominent biopolymers, cellulose and lignin, CDH can produce both reagents needed for fenton chemistry, H2O2 and ferrous iron complexes, which may migrate into and disrupt the lignocellulose matrix) [Nyanhongo 2007]
Substrates and products in Amesia atrobrunnea: cellobiose + 2,6-dichloroindophenol -> cellobiono-1,5-lactone + reduced 2,6-dichloroindophenol [Harreither 2011]; D-glucose + 2,6-dichloroindophenol -> D-glucono-1,5-lactone + reduced 2,6-dichloroindophenol [Harreither 2011]; lactose + 2,6-dichloroindophenol -> 4-O-(beta-D-galactopyranosyl)-D-glucono-1,5-lactone + reduced 2,6-dichloroindophenol [Harreither 2011]; lactose + cytochrome c -> 4-O-(beta-D-galactopyranosyl)-D-glucono-1,5-lactone + reduced cytochrome c [Harreither 2011]; maltose + oxidized 2,6-dichlorophenolindophenol -> 4-O-(alpha-D-glucopyranosido)-D-glucono-1,5-lactone + reduced 2,6-dichlorophenolindophenol [Harreither 2011]; cellobiose + cytochrome c -> cellobiono-1,5-lactone + reduced cytochrome c [Harreither 2012b]; D-glucose + 2,6-dichlorophenol indophenol -> D-glucono-1,5-lactone + reduced 2,6-dichlorophenol indophenol [Harreither 2012b]; lactose + 2,6-dichlorophenol indophenol -> 4-O-(beta-D-galactopyranosyl)-D-glucono-1,5-lactone + reduced 2,6-dichlorophenol indophenol [Harreither 2012b]; maltose + oxidized 2,6-dichlorophenolindophenol -> ? + reduced 2,6-dichlorophenolindophenol [Harreither 2012b]
Cofactors in Amesia atrobrunnea: FAD [Harreither 2012b]; heme b [Harreither 2012b]
KM in Amesia atrobrunnea: 0.072 mM for cellobiose (at pH 6.0 and 30°C) [Harreither 2011]; 0.217 mM for lactose (at pH 6.0 and 30°C) [Harreither 2011]; 15.5 mM for maltose (at pH 6.0 and 30°C) [Harreither 2011]; 87 mM for D-glucose (at pH 6.0 and 30°C) [Harreither 2011]; 0.002 mM for cellobiose (at pH 5.0 and 30°C) [Harreither 2012b]; 0.008 mM for cytochrome c (at pH 5.0 and 30°C) [Harreither 2012b]; 0.0092 mM for 2,6-dichlorophenol indophenol (at pH 6.0 and 30°C) [Harreither 2012b]; 0.018 mM for lactose (at pH 5.0 and 30°C) [Harreither 2012b]; 7.8 mM for maltose (at pH 5.0 and 30°C) [Harreither 2012b]; 1700 mM for D-glucose (at pH 5.0 and 30°C) [Harreither 2012b]
kcat in Amesia atrobrunnea: 4 s-1 for maltose (at pH 6.0 and 30°C) [Harreither 2011]; 16.8 s-1 for D-glucose (at pH 6.0 and 30°C) [Harreither 2011]; 20.1 s-1 for cellobiose (at pH 6.0 and 30°C) [Harreither 2011]; 33.7 s-1 for lactose (at pH 6.0 and 30°C) [Harreither 2011]; 1 s-1 for maltose (at pH 5.0 and 30°C) [Harreither 2012b]; 7.1 s-1 for D-glucose (at pH 5.0 and 30°C) [Harreither 2012b]; 7.7 s-1 for cellobiose (at pH 5.0 and 30°C) [Harreither 2012b]; 8.2 s-1 for lactose (at pH 5.0 and 30°C) [Harreither 2012b]; 17 s-1 for 2,6-dichlorophenol indophenol (at pH 6.0 and 30°C) [Harreither 2012b]; 21.3 s-1 for cytochrome c (at pH 5.0 and 30°C) [Harreither 2012b]
kcat/KM in Amesia atrobrunnea: 0.195 mM-1 s-1 for D-glucose (at pH 6.0 and 30°C) [Harreither 2011]; 0.26 mM-1 s-1 for maltose (at pH 6.0 and 30°C) [Harreither 2011]; 155 mM-1 s-1 for lactose (at pH 6.0 and 30°C) [Harreither 2011]; 279 mM-1 s-1 for cellobiose (at pH 6.0 and 30°C) [Harreither 2011]; 0.128 mM-1 s-1 for D-glucose (at pH 5.0 and 30°C) [Harreither 2012b]; 450 mM-1 s-1 for maltose (at pH 5.0 and 30°C) [Harreither 2012b]; 1800 mM-1 s-1 for 2,6-dichlorophenol indophenol (at pH 6.0 and 30°C) [Harreither 2012b]; 2700 mM-1 s-1 for cellobiose (at pH 5.0 and 30°C) [Harreither 2012b]; 3300 mM-1 s-1 for lactose (at pH 5.0 and 30°C) [Harreither 2012b]
Specific activity in Amesia atrobrunnea: 7.1 µmol/min/mg (after 293fold purification, at pH 4.0 and 37°C) [Harreither 2011]; 11.5 µmol/min/mg (after 293fold purification, at pH 6.0 and 37°C) [Harreither 2011]
Subunits in Amesia atrobrunnea: x * 90000, SDS-PAGE [Harreither 2011]; x * 85942, calculated from amino acid sequence [Harreither 2011]
Molecular weight in Amesia atrobrunnea: 85942 Da (x * 85942, calculated from amino acid sequence) [Harreither 2011]; 90000 Da (x * 90000, SDS-PAGE) [Harreither 2011]
pH optimum in Amesia atrobrunnea: 6 [Harreither 2011]
pI in Amesia atrobrunnea: 4.1 (isoelectric focusing) [Harreither 2011]; 5 (calculated from amino acid sequence) [Harreither 2011]
Purification in Amesia atrobrunnea: DEAE-Sepharose column chromatography and phenyl-Source column chromatography [Harreither 2011]
Application in Amesia atrobrunnea: biotechnology (class II cellobiose dehydrogenases are potential candidates for glucose biosensors and biofuel cell anodes) [Harreither 2012b]
Substrates and products in Hypoxylon haematostroma: cellobiose + 2,6-dichloroindophenol -> cellobiono-1,5-lactone + reduced 2,6-dichloroindophenol [Harreither 2011]; D-glucose + 2,6-dichloroindophenol -> D-glucono-1,5-lactone + reduced 2,6-dichloroindophenol [Harreither 2011]; lactose + 2,6-dichloroindophenol -> 4-O-(beta-D-galactopyranosyl)-D-glucono-1,5-lactone + reduced 2,6dichloro-indophenol [Harreither 2011]; lactose + cytochrome c -> 4-O-(beta-D-galactopyranosyl)-D-glucono-1,5-lactone + reduced cytochrome c [Harreither 2011]; maltose + oxidized 2,6-dichlorophenolindophenol -> 4-O-(alpha-D-glucopyranosido)-D-glucono-1,5-lactone + reduced 2,6-dichlorophenolindophenol [Harreither 2011]; cellobiose + cytochrome c -> cellobiono-1,5-lactone + reduced cytochrome c [Harreither 2012b]; D-glucose + 2,6-dichlorophenol indophenol -> D-glucono-1,5-lactone + reduced 2,6-dichlorophenol indophenol [Harreither 2012b]; lactose + 2,6-dichlorophenol indophenol -> 4-O-(beta-D-galactopyranosyl)-D-glucono-1,5-lactone + reduced 2,6-dichlorophenol indophenol [Harreither 2012b]; maltose + oxidized 2,6-dichlorophenolindophenol -> ? + reduced 2,6-dichlorophenolindophenol [Harreither 2012b]
Cofactors in Hypoxylon haematostroma: FAD [Harreither 2012b]; heme b [Harreither 2012b]
KM in Hypoxylon haematostroma: 0.16 mM for cellobiose (at pH 5.0 and 30°C) [Harreither 2011]; 0.23 mM for lactose (at pH 5.0 and 30°C) [Harreither 2011]; 18 mM for maltose (at pH 5.0 and 30°C) [Harreither 2011]; 71 mM for D-glucose (at pH 5.0 and 30°C) [Harreither 2011]; 0.005 mM for cellobiose (at pH 5.0 and 30°C) [Harreither 2012b]; 0.0056 mM for 2,6-dichlorophenol indophenol (at pH 5.0 and 30°C) [Harreither 2012b]; 0.0259 mM for cytochrome c (at pH 5.0 and 30°C) [Harreither 2012b]; 0.05 mM for lactose (at pH 5.0 and 30°C) [Harreither 2012b]; 7.1 mM for maltose (at pH 5.0 and 30°C) [Harreither 2012b]; 260 mM for D-glucose (at pH 5.0 and 30°C) [Harreither 2012b]
kcat in Hypoxylon haematostroma: 1.45 s-1 for maltose (at pH 5.0 and 30°C) [Harreither 2011]; 18.4 s-1 for D-glucose (at pH 5.0 and 30°C) [Harreither 2011]; 21.8 s-1 for cellobiose (at pH 5.0 and 30°C) [Harreither 2011]; 25 s-1 for lactose (at pH 5.0 and 30°C) [Harreither 2011]; 0.5 s-1 for D-glucose (at pH 5.0 and 30°C) [Harreither 2012b]; 3.6 s-1 for maltose (at pH 5.0 and 30°C) [Harreither 2012b]; 3.9 s-1 for lactose (at pH 5.0 and 30°C) [Harreither 2012b]; 13.5 s-1 for 2,6-dichlorophenol indophenol (at pH 5.0 and 30°C) [Harreither 2012b]; 16.2 s-1 for cellobiose (at pH 5.0 and 30°C) [Harreither 2012b]; 18.1 s-1 for cytochrome c (at pH 5.0 and 30°C) [Harreither 2012b]
kcat/KM in Hypoxylon haematostroma: 0.08 mM-1 s-1 for maltose (at pH 5.0 and 30°C) [Harreither 2011]; 0.26 mM-1 s-1 for D-glucose (at pH 5.0 and 30°C) [Harreither 2011]; 109 mM-1 s-1 for lactose (at pH 5.0 and 30°C) [Harreither 2011]; 136 mM-1 s-1 for cellobiose (at pH 5.0 and 30°C) [Harreither 2011]; 0.014 mM-1 s-1 for D-glucose (at pH 5.0 and 30°C) [Harreither 2012b]; 0.067 mM-1 s-1 for maltose (at pH 5.0 and 30°C) [Harreither 2012b]; 71 mM-1 s-1 for lactose (at pH 5.0 and 30°C) [Harreither 2012b]; 700 mM-1 s-1 for cytochrome c (at pH 5.0 and 30°C) [Harreither 2012b]; 850 mM-1 s-1 for cellobiose (at pH 5.0 and 30°C) [Harreither 2012b]; 2400 mM-1 s-1 for 2,6-dichlorophenol indophenol (at pH 5.0 and 30°C) [Harreither 2012b]
Specific activity in Hypoxylon haematostroma: 7.4 µmol/min/mg (after 21.2fold purification, at pH 4.0 and 37°C) [Harreither 2011]; 9 µmol/min/mg (after 21.2fold purification, at pH 5.0 and 37°C) [Harreither 2011]
Subunits in Hypoxylon haematostroma: x * 85000, SDS-PAGE [Harreither 2011]; x * 83901, calculated from amino acid sequence [Harreither 2011]
Molecular weight in Hypoxylon haematostroma: 83901 Da (x * 83901, calculated from amino acid sequence) [Harreither 2011]; 85000 Da (x * 85000, SDS-PAGE) [Harreither 2011]
pH optimum in Hypoxylon haematostroma: 5 [Harreither 2011]
pI in Hypoxylon haematostroma: 4.3 (isoelectric focusing) [Harreither 2011]; 5.7 (calculated from amino acid sequence) [Harreither 2011]
Purification in Hypoxylon haematostroma: DEAE-Sepharose column chromatography and phenyl-Source column chromatography [Harreither 2011]
Application in Hypoxylon haematostroma: biotechnology (class II cellobiose dehydrogenases are potential candidates for glucose biosensors and biofuel cell anodes) [Harreither 2012b]
Substrates and products in Cerrena unicolor: cellobiose + 2,6-dichlorophenolindophenol -> cellobiono-1,5-lactone + reduced 2,6-dichlorophenolindophenol [Sulej 2015]; cellobiose + ferricytochrome c -> cellobiono-1,5-lactone + ferrocytochrome c [Sulej 2015]; lactose + 2,6-dichlorophenolindophenol -> lactono-1,5-lactone + reduced 2,6-dichlorophenolindophenol [Sulej 2015]; lactose + ferricytochrome c -> lactono-1,5-lactone + ferrocytochrome c [Sulej 2015]; the enzyme is unable to oxidize glucose [Sulej 2015]; cellobiose + 2,6-dichloroindophenol -> cellobiono-1,5-lactone + reduced 2,6-dichloroindophenol (with 2,6-dichloroindophenol as acceptor the enzyme catalyzes the oxidation of cellobiose more efficiently than lactose) [Lisov 2018]; lactose + 2,6-dichloroindophenol -> 4-O-(beta-D-galactopyranosyl)-D-glucono-1,5-lactone + reduced 2,6-dichloroindophenol [Lisov 2018]
Cofactors in Cerrena unicolor: FAD [Sulej 2015, Lisov 2018]; heme b [Sulej 2015]
KM in Cerrena unicolor: 0.175 mM for cellobiose (with ferricytochrome c as cosubstrate, at pH 4.5 and 30°C) [Sulej 2015]; 0.285 mM for cellobiose (with 2,6-dichlorophenolindophenol as cosubstrate, at pH 4.5 and 30°C) [Sulej 2015]; 1.85 mM for lactose (with ferricytochrome c as cosubstrate, at pH 4.5 and 30°C) [Sulej 2015]; 5.241 mM for lactose (with 2,6-dichlorophenolindophenol as cosubstrate, at pH 4.5 and 30°C) [Sulej 2015]; 0.31 mM for cellobiose (pH 5.5, 30°C) [Lisov 2018]; 25.2 mM for lactose (pH 5.5, 30°C) [Lisov 2018]
kcat in Cerrena unicolor: 18.86 s-1 for cellobiose (with 2,6-dichlorophenolindophenol as cosubstrate, at pH 4.5 and 30°C) [Sulej 2015]; 19.06 s-1 for cellobiose (with ferricytochrome c as cosubstrate, at pH 4.5 and 30°C) [Sulej 2015]; 19.46 s-1 for lactose (with ferricytochrome c as cosubstrate, at pH 4.5 and 30°C) [Sulej 2015]; 20.86 s-1 for lactose (with 2,6-dichlorophenolindophenol as cosubstrate, at pH 4.5 and 30°C) [Sulej 2015]; 4.8 s-1 for lactose (pH 5.5, 30°C) [Lisov 2018]; 15.2 s-1 for cellobiose (pH 5.5, 30°C) [Lisov 2018]
kcat/KM in Cerrena unicolor: 3.98 mM-1 s-1 for lactose (with 2,6-dichlorophenolindophenol as cosubstrate, at pH 4.5 and 30°C) [Sulej 2015]; 10.52 mM-1 s-1 for lactose (with ferricytochrome c as cosubstrate, at pH 4.5 and 30°C) [Sulej 2015]; 66.18 mM-1 s-1 for cellobiose (with 2,6-dichlorophenolindophenol as cosubstrate, at pH 4.5 and 30°C) [Sulej 2015]; 108.9 mM-1 s-1 for cellobiose (with ferricytochrome c as cosubstrate, at pH 4.5 and 30°C) [Sulej 2015]; 5.25 mM-1 s-1 for lactose (pH 5.5, 30°C) [Lisov 2018]; 49 mM-1 s-1 for cellobiose (pH 5.5, 30°C) [Lisov 2018]
Specific activity in Cerrena unicolor: 0.2 µmol/min/mg (culture filtrate, at pH 4.5 and 30°C) [Sulej 2015]; 14.4 µmol/min/mg (after 73.41fold purification, at pH 4.5 and 30°C) [Sulej 2015]; 14.7 µmol/min/mg (pH 5.5, 30°C) [Lisov 2018]
Function in Cerrena unicolor: metabolism (the interaction of cellobiose dehydrogenase (CDH) and beta-GLU (beta-glucosidase) determines the conversion of cellobiose to cellobionolactone or glucose. The formation of cellobionolactone from cellobiose as a result of the action of CDH depends on the availability of quinones (for CDH), which are formed by the interaction of laccase with a phenolic compound. At low quinone concentrations, cellobiose is transformed by beta-GLU to glucose) [Lisov 2018]
Post-translational modification in Cerrena unicolor: glycoprotein (the enzyme is glycosylated (8.2%) mainly with mannose and glucosamine residues) [Sulej 2015]
Subunits in Cerrena unicolor: monomer (1 * 97000, SDS-PAGE) [Sulej 2015]; monomer (1 * 95000, SDS-PAGE) [Lisov 2018]
Molecular weight in Cerrena unicolor: 97000 Da (1 * 97000, SDS-PAGE) [Sulej 2015]; 87000 Da (gel filtration) [Lisov 2018]
pH optimum in Cerrena unicolor: 4.5 [Sulej 2015]; 5 [Lisov 2018]
pH range in Cerrena unicolor: 3.5-6 (more than 50% activity between pH 3.4 and 6.0) [Sulej 2015]; 3.5-7 (pH 3.5: about 35% of maximal activity, pH 7.0: about 50% of maximal activity) [Lisov 2018]
Temperature optimum in Cerrena unicolor: 60 °C [Sulej 2015]; 40 °C [Lisov 2018]
Temperature range in Cerrena unicolor: 25-55 °C (25°C: about 85% of maximal activity, 55°C: about 65% of maximal activity) [Lisov 2018]
pI in Cerrena unicolor: 4.6 (isoelectric focusing) [Sulej 2015]
pH stability in Cerrena unicolor: 2-9 (the enzyme is stable for 12 h at pH 3.0-6.0, losing 50% of its initial activity within approximately 3 h at pH 2.0 and 8.0. The enzyme is especially sensitive to pH values above 9.0) [Sulej 2015]; 6-10 (the enzyme retains more than 90% of activity at pH below 6 and more than 50% activity at pH 10) [Lisov 2018]
Thermal stability in Cerrena unicolor: 50-90 °C (complete loss of enzyme activity is recorded at 90°C after heat exposure for 30 min and at 50°C after 12 h) [Sulej 2015]; 70 °C (the enzyme maintains an activity at 70°C with k(app) = 0.163/min) [Lisov 2018]; 80 °C (1 min, inactivated) [Lisov 2018]
Purification in Cerrena unicolor: ammoinium sulfate precipitation, DEAE-Sepharose column chromatography, Sephadex G-50 gel filtration, and lactose-CPG column chromatography [Sulej 2015]
Substrates and products in Termitomyces clypeatus: alpha-lactose + 2,6-dichlorophenol indophenol -> ? [Saha 2008]; cellobiose + 2,6-dichlorophenol indophenol -> ? [Saha 2008]; cellobiose + cytochrome c -> ? [Saha 2008]; cellobiose + ferricyanide -> ? [Saha 2008]; cellopentaose + 2,6-dichlorophenol indophenol -> ? [Saha 2008]; cellotetraose + 2,6-dichlorophenol indophenol -> ? [Saha 2008]; cellotriose + 2,6-dichlorophenol indophenol -> ? [Saha 2008]; lactose + H2O + acceptor -> lactobionic acid + reduced acceptor [Saha 2008]; cellobiose + acceptor -> cellobiono-1,5-lactone + reduced acceptor (substrate interacting residues (L354, P606, T629, R631, Y649, N732, H733 and N781) localized within its dehydrogenase domain are identified) [Banerjee 2019]
Cofactors in Termitomyces clypeatus: FAD [Saha 2008]; heme [Saha 2008]
KM in Termitomyces clypeatus: 0.01861 mM for cytochrome c [Saha 2008]; 0.02253 mM for 2,6-dichlorophenol indophenol [Saha 2008]; 0.1379 mM for ferricyanide [Saha 2008]; 0.181 mM for cellobiose [Saha 2008]; 0.1905 mM for cellotriose [Saha 2008]; 0.2105 mM for cellotetraose [Saha 2008]; 0.2222 mM for cellopentaose [Saha 2008]; 0.3846 mM for alpha-lactose [Saha 2008]
kcat in Termitomyces clypeatus: 8.88 s-1 for cellotriose [Saha 2008]; 8.88 s-1 for cellotetraose [Saha 2008]; 9.31 s-1 for cellopentaose [Saha 2008]; 14.22 s-1 for alpha-lactose [Saha 2008]; 16.01 s-1 for 2,6-dichlorophenol indophenol [Saha 2008]; 17.65 s-1 for cellobiose [Saha 2008]; 19.69 s-1 for cytochrome c [Saha 2008]; 31.36 s-1 for ferricyanide [Saha 2008]
Specific activity in Termitomyces clypeatus: 16.76 µmol/min/mg [Saha 2008]
Function in Termitomyces clypeatus: evolution (a phylogenetic tree using basidiomycetes and ascomycetes CDH sequences shows that the CDH from Termitomyces clypeatus, which is classified as a basidiomycetes fungus, is clustered with the ascomycetes group) [Banerjee 2019]
Post-translational modification in Termitomyces clypeatus: glycoprotein the protein contains 4 putative N-glycosylation and 14 putative O-glycosylation sites [Banerjee 2021]
Subunits in Termitomyces clypeatus: monomer (1 * 100000, gel filtration, 1 * 101000, SDS-PAGE) [Saha 2008]
Molecular weight in Termitomyces clypeatus: 100000 Da (gel filtration) [Saha 2008]; 101000 Da (SDS-PAGE) [Saha 2008]
pH optimum in Termitomyces clypeatus: 4.5-5 (depending on the electron acceptor) [Saha 2008]
Temperature optimum in Termitomyces clypeatus: 30 °C (pH 5.0) [Saha 2008]
pH stability in Termitomyces clypeatus: 2-8 (at least for 12 h, assayed with 2,6-dichlorophenol indophenol) [Saha 2008]
Thermal stability in Termitomyces clypeatus: 50 °C (50% of activity is lost when incubated at 50°C for 30 min at pH 5.0) [Saha 2008]
Purification in Termitomyces clypeatus: ultrafiltration, gel filtration, hydrophobic interaction chromatography, gel filtration [Saha 2008]
Application in Termitomyces clypeatus: analysis (the enzyme is used in lactose determination in food) [Banerjee 2019]; biofuel production (the enzyme is used in biofuel production) [Banerjee 2019]; diagnostics (the enzyme is used in amperometric biosensor) [Banerjee 2019]; analysis the enzyme has applications in lactose determination in food and as biosensor [Banerjee 2021]; biofuel production the enzyme has applications in renewable biofuel production [Banerjee 2021]; medicine biomedical applications [Banerjee 2021]
Substrates and products in Fungi: 2-deoxy-D-glucose + 2,6-dichlorophenol indophenol -> 2-deoxy-D-glucono-1,5-lactone + reduced 2,6-dichlorophenol indophenol (20% of the activity with lactose) [Karapetyan 2003]; beta-maltose + 2,6-dichlorophenol indophenol -> 4-O-beta-glucosyl-glucono-1,5-lactone + reduced 2,6-dichlorophenol indophenol (20% of the activity with lactose) [Karapetyan 2003]; cellobiose + 2,6-dichlorophenol indophenol -> cellobiono-1,5-lactone + reduced 2,6-dichlorophenol indophenol [Karapetyan 2003]; cellobiose + cytochrome c -> cellobiono-1,5-lactone + reduced cytochrome c [Karapetyan 2003]; D-glucose + 2,6-dichlorophenol indophenol -> D-glucono-1,5-lactone + reduced 2,6-dichlorophenol indophenol (27% of the activity with lactose) [Karapetyan 2003]; lactose + 2,6-dichlorophenol indophenol -> 4-O-(beta-D-galactopyranosyl)-D-glucono-1,5-lactone + reduced 2,6-dichlorophenol indophenol [Karapetyan 2003]
Metals and ions in Fungi: NaF (50 mM, activation of reaction with lactose (0.0125 mM) to 120% of control) [Karapetyan 2003]; NaN3 (1 mM, activation of reaction with lactose (0.0125 mM) to 110% of control) [Karapetyan 2003]
Inhibitors (-) in Fungi: gentiobiose (1 mM, 22% inhibition of reaction with lactose, 0.00625 mM) [Karapetyan 2003]; methyl-beta-D-cellobioside (1 mM, 40% inhibition of reaction with lactose, 0.00625 mM) [Karapetyan 2003]; NaN3 (0.5 mM, 15% inhibition of reaction with lactose, 0.0125 mM) [Karapetyan 2003]; tri-N-acetylchitotriose (0.5 mM, 20% inhibition of reaction with lactose, 0.00625 mM) [Karapetyan 2003]
KM in Fungi: 0.00467 mM for cellobiose (pH 6.0, 20°C) [Karapetyan 2003]; 0.00476 mM for cellobiose (pH 4.0, 20°C) [Karapetyan 2003]; 0.00496 mM for cellobiose (pH 8.0, 20°C) [Karapetyan 2003]; 0.012 mM for 2,6-dichlorophenol indophenol (pH 4.0, 20°C) [Karapetyan 2003]; 0.0158 mM for cytochrome c (pH 6.0, 20°C) [Karapetyan 2003]; 0.016 mM for 2,6-dichlorophenol indophenol (pH 6.0, 20°C) [Karapetyan 2003]; 0.017 mM for cytochrome c (pH 4.0, 20°C) [Karapetyan 2003]; 0.0305 mM for cytochrome c (pH 8.0, 20°C) [Karapetyan 2003]; 0.056 mM for lactose (pH 6.0, 20°C) [Karapetyan 2003]; 0.089 mM for 2,6-dichlorophenol indophenol (pH 8.0, 20°C) [Karapetyan 2003]
kcat in Fungi: 3.1 s-1 for cytochrome c (pH 4.0, 20°C) [Karapetyan 2003]; 4 s-1 for cellobiose (pH 8.0, 20°C) [Karapetyan 2003]; 6.4 s-1 for 2,6-dichlorophenol indophenol (pH 4.0, 20°C) [Karapetyan 2003]; 7.6 s-1 for 2,6-dichlorophenol indophenol (pH 8.0, 20°C) [Karapetyan 2003]; 7.9 s-1 for cellobiose (pH 4.0, 20°C) [Karapetyan 2003]; 8.1 s-1 for cytochrome c (pH 6.0, 20°C) [Karapetyan 2003]; 8.9 s-1 for cellobiose (pH 6.0, 20°C) [Karapetyan 2003]; 11.3 s-1 for cytochrome c (pH 8.0, 20°C) [Karapetyan 2003]; 11.3 s-1 for 2,6-dichlorophenol indophenol (pH 6.0, 20°C) [Karapetyan 2003]; 14 s-1 for lactose (pH 6.0, 20°C) [Karapetyan 2003]
Specific activity in Fungi: 7.78 µmol/min/mg [Karapetyan 2003]
Localisation in Fungi: extracellular [Karapetyan 2003]
Source tissue in Fungi: culture medium (fungi grown in medium supplemented by a source of cellulose) [Karapetyan 2003]
pH optimum in Fungi: 5.5-7 (reaction with 2,6-dichlorophenol indophenol) [Karapetyan 2003]; 6 (reaction with cytochrome c) [Karapetyan 2003]
pH range in Fungi: 4.5-8 (pH 4.5: about 60% of maximal activity, pH 8.0: about 40% of maximal activity, reaction with 2,6-dichlorophenol indophenol) [Karapetyan 2003]
pH stability in Fungi: 6 (55°C, 50% loss of activity after 99 min) [Karapetyan 2003]
Thermal stability in Fungi: 55 °C (pH 6.0, 50% loss of activity after 99 min) [Karapetyan 2003]
Stability in Fungi: enzyme reduced by cellobiose is more stable than the nonreduced form [Karapetyan 2003]; presence of 2,6-dichlorophenol indophenol decreases stability eight times at pH 6.0 [Karapetyan 2003]
Substrates and products in Podospora anserina: cellobiose + 2,6-dichlorophenolindophenol -> cellobiono-1,5-lactone + reduced 2,6-dichlorophenolindophenol [Turbe-Doan 2013]; cellotetraose + 2,6-dichlorophenolindophenol -> cellotetraono-1,5-lactone + reduced 2,6-dichlorophenolindophenol [Turbe-Doan 2013]; cellotriose + 2,6-dichlorophenolindophenol -> cellotriono-1,5-lactone + reduced 2,6-dichlorophenolindophenol [Turbe-Doan 2013]; D-glucose + 2,6-dichlorophenolindophenol -> D-glucono-1,5-lactone + reduced 2,6-dichlorophenolindophenol [Turbe-Doan 2013]; lactose + 2,6-dichlorophenolindophenol -> lactono-1,5-lactone + reduced 2,6-dichlorophenolindophenol [Turbe-Doan 2013]
KM in Podospora anserina: 0.027 mM for cellotriose (at 6.0 pH and 30 °C) [Turbe-Doan 2013]; 0.041 mM for cellotetraose (at 6.0 pH and 30 °C) [Turbe-Doan 2013]; 0.043 mM for lactose (at 6.0 pH and 30 °C) [Turbe-Doan 2013]; 0.132 mM for cellobiose (at 6.0 pH and 30 °C) [Turbe-Doan 2013]; 328.6 mM for D-glucose (at 6.0 pH and 30 °C) [Turbe-Doan 2013]
kcat in Podospora anserina: 1.6 s-1 for D-glucose (at 6.0 pH and 30 °C) [Turbe-Doan 2013]; 2.6 s-1 for lactose (at 6.0 pH and 30 °C) [Turbe-Doan 2013]; 3.8 s-1 for cellotriose (at 6.0 pH and 30 °C) [Turbe-Doan 2013]; 4 s-1 for cellotetraose (at 6.0 pH and 30 °C) [Turbe-Doan 2013]; 8.56 s-1 for cellobiose (at 6.0 pH and 30 °C) [Turbe-Doan 2013]
kcat/KM in Podospora anserina: 0.00494 mM-1 s-1 for D-glucose (at 6.0 pH and 30 °C) [Turbe-Doan 2013]; 60 mM-1 s-1 for lactose (at 6.0 pH and 30 °C) [Turbe-Doan 2013]; 64 mM-1 s-1 for cellobiose (at 6.0 pH and 30 °C) [Turbe-Doan 2013]; 99 mM-1 s-1 for cellotetraose (at 6.0 pH and 30 °C) [Turbe-Doan 2013]; 142 mM-1 s-1 for cellotriose (at 6.0 pH and 30 °C) [Turbe-Doan 2013]
Function in Podospora anserina: malfunction (the three CDH genes of Podospora anserina are inactivated, resulting in single and multiple CDH mutants. Almost no difference is detected in growth and fertility of the mutants on various lignocellulose sources, except on crystalline cellulose, on which a 2fold decrease in fertility of the mutants lacking Podospora anserina CDH1 (PaCDH1) and PaCDH2 is observed. A striking difference between wild-type and mutant secretomes is observed. The secretome of the mutant lacking all CDHs contains five beta-glucosidases, whereas the wild type had only one. Podospora anserina seems to compensate for the lack of CDH with secretion of beta-glucosidases) [Tangthirasunun 2017]; metabolism (the enzyme enables Podospora anserina to consume crystalline cellulose. It seems to play a minor role on actual substrates) [Tangthirasunun 2017]
Source tissue in Podospora anserina: mycelium [Turbe-Doan 2013]
Subunits in Podospora anserina: x * 83000, SDS-PAGE [Turbe-Doan 2013]
Molecular weight in Podospora anserina: 83000 Da (x * 83000, SDS-PAGE) [Turbe-Doan 2013]
pH optimum in Podospora anserina: 6 [Turbe-Doan 2013]
Temperature optimum in Podospora anserina: 65-70 °C [Turbe-Doan 2013]
pH stability in Podospora anserina: 7 (the enzyme retains its activity after 2 and 24 h at pH 7.0) [Turbe-Doan 2013]
Thermal stability in Podospora anserina: 30-50 °C (the enzyme is thermostable at 30°C and loses approximately 20-25% of its activity after 4 h at 40°C and half of its activity after 17 min at 50°C) [Turbe-Doan 2013]
Cloning in Podospora anserina: expressed in Aspergillus niger [Turbe-Doan 2013]
Purification in Podospora anserina: chelating Sepharose column chromatography [Turbe-Doan 2013]

Enzyme: EC 1.1.99.18: cellobiose dehydrogenase (acceptor).
Protein in Trametes versicolor: MB 52 [Ludwig 2004]; cdh (Q875J3) [Stapleton 2004]; cdh (O42729) (Basidiomycete) [Zamocky 2006]; white-rot basidiomycota [Nyanhongo 2007]
Names used in Trametes versicolor: Cdh [Ludwig 2004, Stapleton 2004, Zamocky 2006]; cellobiose dehydrogenase [Stapleton 2004, Zamocky 2006]; cellobiose oxidase [Zamocky 2006]; cellobiose:(acceptor) 1-oxidoreductase [Zamocky 2006]; cellobiose:quinone oxidoreductase [Zamocky 2006]; cellobiose dehydrogenase (CDH) [Nyanhongo 2007]
Protein in Amesia atrobrunnea: cdhIIA (E7D6C0) [Harreither 2011]; studied in [Harreither 2012b]
Names used in Amesia atrobrunnea: Cdh [Harreither 2011, Harreither 2012b]
Protein in Hypoxylon haematostroma: studied in [Harreither 2011, Harreither 2012b]
Names used in Hypoxylon haematostroma: Cdh [Harreither 2011, Harreither 2012b]
Protein in Cerrena unicolor: S5R9V1 [Sulej 2015, Lisov 2018]
Names used in Cerrena unicolor: Cdh [Sulej 2015, Lisov 2018]; CDH1 [Sulej 2015]; cellobiose [acceptor] 1-oxidoreductase [Sulej 2015]
Protein in Termitomyces clypeatus: studied in [Saha 2008]; A0A219WGI5 [Banerjee 2019, Banerjee 2021]
Names used in Termitomyces clypeatus: cellobiose dehydrogenase [Saha 2008]; Cdh [Banerjee 2019, Banerjee 2021]
Protein in Fungi: INBI-2-26(-), mycelial sterilia, nonsporulating, optimal growth temperature 28°C, isolated from dioxin-containing tropical soils (South Vietnam) [Karapetyan 2003]
Protein in Podospora anserina: studied in [Turbe-Doan 2013, Tangthirasunun 2017]
Names used in Podospora anserina: Cdh [Turbe-Doan 2013]; CDH1 [Tangthirasunun 2017]; Cdh2 [Tangthirasunun 2017]

References:
[Karapetyan 2003] Karapetyan, K.N.; Yachkova, S.N.; Vasil‘chenko, L.G.; Borzykh, M.N.; Rabinovich, M.L. Isolation and characterization of a cellobiose dehydrogenase formed by a nonsporulating mycelial fungus INBI 2-26(-) (2003), Appl. Biochem. Microbiol., 39, 564-572.
[Ludwig 2004] Ludwig, R.; Salamon, A.; Varga, J.; Zamocky, M.; Peterbauer, C.K.; Kulbe, K.D.; Haltrich, D. Characterization of cellobiose dehydrogenase from the white rot fungi Trametes pubescens and Trametes villosa (2004), Appl. Microbiol. Biotechnol., 64, 213-222.
[Stapleton 2004] Stapleton, P.C.; O'Brien, M.M.; O'Callaghan, J.; Dobson, A.D.W. Molecular cloning of the cellobiose dehydrogenase gene from Trametes versicolor and expression in Pichia pastoris (2004), Enzyme Microb. Technol., 34, 55-63.
[Zamocky 2006] Zamocky, M.; Ludwig, R.; Peterbauer, C.; Hallberg, B.M.; Divne, C.; Nicholls, P.; Haltrich, D. Cellobiose dehydrogenase--a flavocytochrome from wood-degrading, phytopathogenic and saprotropic fungi (2006), Curr. Protein Pept. Sci., 7, 255-280.
[Nyanhongo 2007] Nyanhongo, G.S.; Guebitz, G.; Sukyai, P.; Leitner, C.; Haltrich, D.; Ludwig, R. Oxidoreductases from Trametes spp. in biotechnology: a wealth of catalytic activity (2007), Food Technol. Biotechnol., 45, 250-268.
[Saha 2008] Saha, T.; Ghosh, D.; Mukherjee, S.; Bose, S.; Mukherjee, M. Cellobiose dehydrogenase production by the mycelial culture of the mushroom Termitomyces clypeatus (2008), Process Biochem., 43, 634-641.
[Harreither 2011] Harreither, W.; Sygmund, C.; Augustin, M.; Narciso, M.; Rabinovich, M.L.; Gorton, L.; Haltrich, D.; Ludwig, R. Catalytic properties and classification of cellobiose dehydrogenases from Ascomycetes (2011), Appl. Environ. Microbiol., 77, 1804-1815.
[Harreither 2012b] Harreither, W.; Nicholls, P.; Sygmund, C.; Gorton, L.; Ludwig, R. Investigation of the pH-dependent electron transfer mechanism of ascomycetous class II cellobiose dehydrogenases on electrodes (2012), Langmuir, 28, 6714-6723.
[Sulej 2015] Sulej, J.; Janusz, G.; Osi?ska-Jaroszuk, M.; Rachubik, P.; Mazur, A.; Komaniecka, I.; Choma, A.; Rogalski, J. Characterization of cellobiose dehydrogenase from a biotechnologically important Cerrena unicolor strain (2015), Appl. Biochem. Biotechnol., 176, 1638-1658.
[Turbe-Doan 2013] Turbe-Doan, A.; Arfi, Y.; Record, E.; Estrada-Alvarado, I.; Levasseur, A. Heterologous production of cellobiose dehydrogenases from the basidiomycete Coprinopsis cinerea and the ascomycete Podospora anserina and their effect on saccharification of wheat straw (2013), Appl. Microbiol. Biotechnol., 97, 4873-4885.
[Tangthirasunun 2017] Tangthirasunun, N.; Navarro, D.; Garajova, S.; Chevret, D.; Tong, L.; Gautier, V.; Hyde, K.; Silar, P.; Berrin, J. Inactivation of cellobiose dehydrogenases modifies the cellulose degradation mechanism of Podospora anserina (2017), Appl. Environ. Microbiol., 83, e02716-16 .
[Banerjee 2019] Banerjee, S.; Roy, A.; Madhusudhan, M.S.; Bairagya, H.R.; Roy, A. Structural insights of a cellobiose dehydrogenase enzyme from the basidiomycetes fungus Termitomyces clypeatus (2019), Comput. Biol. Chem., 82, 65-73 .
[Banerjee 2021] Banerjee, S.; Roy, A. Molecular cloning, characterisation and expression of a gene encoding cellobiose dehydrogenase from Termitomyces clypeatus (2021), Gene Rep., 23, 101063 .
[Lisov 2018] Lisov, A.V.; Belova, O.V.; Vinokurova, N.G.; Semashko, T.V.; Lobanok, A.G.; Leontievsky, A.A. Transformation of cellobiose during the interaction of cellobiose dehydrogenase and beta-glucosidase of Cerrena unicolor (2018), J. Basic Microbiol., 58, 322-330 .